Organism: Mus musculus
Source: iPTMnet
Note: the organism is that of the substrates

Substrates (phosphorylation sites) (46):
- Acly (ATP citrate lyase): S455 (UniProt); PMID 19131326
- Arpp19 (cAMP-regulated phosphoprotein 19): S104 (UniProt); PMID 11279279
- Arpp21 (cyclic AMP-regulated phosphoprotein, 21): S55 (UniProt); PMID 10854908
- Aurkc (aurora kinase C): T171 (UniProt); PMID 11879579
- Bad (BCL2-associated agonist of cell death): S112 (UniProt); S136 (UniProt); S155 (UniProt); PMID 10611223, 11717309
- Cacna1c (calcium channel, voltage-dependent, L type, alpha 1C subunit): S1897 (UniProt); PMID 25368181
- Cacng2 (calcium channel, voltage-dependent, gamma subunit 2): T321 (UniProt); PMID 11805122
- Dtnb (dystrobrevin, beta): T11 (UniProt); T424 (UniProt); PMID 22978324
- Enah (ENAH actin regulator): S255 (UniProt); PMID 15066263
- Fcor (Foxo1 corepressor): T93 (UniProt); PMID 22510882
- Glra3 (glycine receptor, alpha 3 subunit): S379 (UniProt); PMID 20978350
- Grk1 (G protein-coupled receptor kinase 1): S21 (UniProt); PMID 21504899
- Gys1 (glycogen synthase 1, muscle): S8 (UniProt); PMID 15561936
- Hspb1 (heat shock protein family B (small) member 1): S15 (UniProt); S86 (UniProt); PMID 1332886
- Itpr2 (inositol 1,4,5-triphosphate receptor 2): S937 (UniProt); PMID 17242355
- Lasp1 (LIM and SH3 protein 1): T156 (UniProt); PMID 15465019
- Mapkapk5 (MAP kinase-activated protein kinase 5): S115 (UniProt); T182 (UniProt); PMID 20734105, 15538386
- Mef2d (myocyte enhancer factor 2D): S121 (UniProt); S190 (UniProt); PMID 18299387
- Mybpc3 (myosin binding protein C, cardiac): S273 (UniProt); S282 (UniProt); S302 (UniProt); PMID 19541641
- Naxe (NAD(P)HX epimerase): S43 (UniProt); PMID 18202122
- Nfe2 (nuclear factor, erythroid derived 2): S170 (UniProt); PMID 9558374
- Pik3cg (phosphatidylinositol-4,5-bisphosphate 3-kinase catalytic subunit gamma): T1024 (UniProt); PMID 21474070
- Plcl1 (phospholipase C-like 1): S96 (UniProt); T94 (UniProt); PMID 15306641
- Pln (phospholamban): S16 (UniProt); PMID 20890288
- Pnpla2 (patatin-like phospholipase domain containing 2): S396 (UniProt); S406 (UniProt); PMID 22733971, 21183079
- Ppp1r9b (protein phosphatase 1, regulatory subunit 9B): S94 (UniProt); PMID 16300646
- Ptprr (protein tyrosine phosphatase receptor type R): S338 (UniProt); PMID 10601328
- Raf1 (Raf1 proto-oncogene, serine/threonine kinase): S43 (UniProt); PMID 15664191
- Rara (retinoic acid receptor, alpha): S369 (UniProt); PMID 19078967
- Ryr1 (ryanodine receptor 1, skeletal muscle): S2844 (UniProt); PMID 18268335
- Ryr2 (ryanodine receptor 2, cardiac): S2030 (UniProt); S2807 (UniProt); PMID 17693412, 20431056
- Sik1 (salt inducible kinase 1): S577 (UniProt); PMID 12200423
- Smtnl1 (smoothelin-like 1): S301 (UniProt); PMID 15327999
- Snap25 (synaptosomal-associated protein 25): T138 (UniProt); PMID 12459461
- Snapin (SNAP-associated protein): S50 (UniProt); PMID 11283605
- Sox9 (SRY (sex determining region Y)-box 9): S211 (UniProt); S64 (UniProt); PMID 10805756
- Stk11 (serine/threonine kinase 11): S431 (UniProt); PMID 10642527
- Stmn1 (stathmin 1): S16 (UniProt); S63 (UniProt); PMID 17242355, 8376365
- Synpo2 (synaptopodin 2): S555 (UniProt); T602 (UniProt); PMID 17923693
- Syt12 (synaptotagmin XII): S97 (UniProt); PMID 23739973
- Tnni3 (troponin I, cardiac 3): S23 (UniProt); S24 (UniProt); PMID 17854829
- Trpv4 (transient receptor potential cation channel, subfamily V, member 4): S824 (UniProt); PMID 20043876
- Vasp (vasodilator-stimulated phosphoprotein): S153 (UniProt); S235 (UniProt); PMID 10882740
- Vim (vimentin): S25 (UniProt); S39 (UniProt); S47 (UniProt); S51 (UniProt); S66 (UniProt); S7 (UniProt); PMID 2500966, 1850997, 21183079, 19131326
- Wee2 (WEE1 homolog 2 (S. pombe)): S15 (UniProt); PMID 16169490
- Ywhaz (tyrosine 3-monooxygenase/tryptophan 5-monooxygenase activation protein, zeta polypeptide): S58 (UniProt); PMID 9705322

Enzyme: PKA
